L-serine biosynthesis in Azotobacter vinelandii (strain DJ / ATCC BAA-1303)

Class: Amino-acid biosynthesis

Sub-pathway: L-serine from 3-phospho-D-glycerate
Step 2 of 3: Phosphoserine aminotransferase, gene serC (Avin_15820), UniProt C1DRQ9, EC 2.6.1.52
  O-phospho-L-serine + 2-oxoglutarate = 3-phosphooxypyruvate + L-glutamate [RHEA:14329]
  4-(phosphooxy)-L-threonine + 2-oxoglutarate = (R)-3-hydroxy-2-oxo-4-phosphooxybutanoate + L-glutamate [RHEA:16573]
  Cofactors: pyridoxal 5'-phosphate
  Location: Cytoplasm
  Evidence for the pathway: by sequence model
